DTTP biosynthesis in Escherichia coli O139:H28 (strain E24377A / ETEC)

Class: Pyrimidine metabolism

Member: Thymidylate synthase, gene thyA (EcE24377A_3147), UniProt A7ZQT3, EC 2.1.1.45
  dUMP + (6R)-5,10-methylene-5,6,7,8-tetrahydrofolate = 7,8-dihydrofolate + dTMP [RHEA:12104]
  Location: Cytoplasm
  Function: Catalyzes the reductive methylation of 2'-deoxyuridine-5'-monophosphate (dUMP) to 2'-deoxythymidine-5'-monophosphate (dTMP) while utilizing 5,10-methylenetetrahydrofolate (mTHF) as the methyl donor and reductant in the reaction, yielding dihydrofolate (DHF) as a by-product. This enzymatic reaction provides an intracellular de novo source of dTMP, an essential precursor for DNA biosynthesis.
  Evidence for the pathway: by sequence model
